Mepivacaine
KEGG drug group DG00802

[Class]
Neuropsychiatric agent
DG02030  Anesthetics
DG01675  Local anesthetic
DG01673  Amide type local anesthetic
DG01675  Local anesthetic
DG01673  Amide type local anesthetic

[Members]
D08181  Mepivacaine (INN)
D00738  Mepivacaine hydrochloride (JP18/USP)  <JP/US>

[Comment]
ATC code: N01BB03
